Sphingolipid metabolism in Plasmodium vivax Sal-1
Subsystem of iAM_Pv461, a genome-scale metabolic model of Plasmodium vivax Sal-1. It holds 2 reactions and 2 genes.
The model file names no subsystems; reactions are grouped by the subsystem or pathway that their identifiers have in BiGG, VMH, KEGG or MetaCyc, so a group may be only a fragment of its pathway.

- H+ + Palmitoyl-CoA (n-C16:0CoA) + L-Serine → 3 Dehydrosphinganine + CO2 + CoA in the cytosol. Serine C palmitoyltransferase (EC 2.3.1.50), encoded by PVX_085665.
- 3 Dehydrosphinganine + H+ + NADPH → NADP+ + Sphinganine in the cytosol. 3 Dehydrosphinganine reductase (EC 1.1.1.102), encoded by PVX_000770.

Genes: PVX_085665, PVX_000770